Figure 1.Biosynthesis of PGE2 and its potential dysregulation in AERD
Aspirin sensitivity; lessons in the regulation (and dysregulation) of mast cell function. Joshua A. Boyce. J Allergy Clin Immunol. ;144(4):875-881. PMC7735393, F1

A. Under physiological conditions, PGE2 derives from either constitutively expressed COX-1 or inducibly expressed COX-2. COX-derived PGH2 can be converted to PGE2 by three different terminal PGE2 synthase (PGES) enzymes; cytosolic (c)PGES, and microsomal (m)PGES-1 and -2. During inflammation, the concomitantly induced expressions of COX-2 and mPGES-1 markedly increase the production of PGE2. Because COX-2 is much less sensitive to aspirin than is COX-1, this increase is relatively resistant to low dose aspirin. PGE2 elicits signaling through EP receptors 1-4. EP2 and EP4 activate the cAMP/PKA pathway that stabilizes MCs and blocks leukotriene formation by phosphorylating 5-LO. B. In AERD, the impaired expression and function of the COX-2/mPGES-1 system renders PGE2 production disproportionately dependent on COX-1 and susceptible to inhibition by low dose aspirin. The effects of PGE2 depletion is potentiated by diminished EP2 receptor expression, leading to unbraking of MCs and 5-LO.
